Relations of Homo sapiens MIR1307 in Comparative Toxicogenomics Database, through Pathway Commons

MIR1307 is affected by 2,3,7,8-tetrachlorodibenzodioxine [PMID 30096437]; Arsenic [PMID 25304211]; microcystin-LR [PMID 29518473]; paracetamol [PMID 28545106]; sodium arsenite [PMID 28972549]; sunitinib [PMID 31533062].